Epimelibiose + H2O <=> D-Mannose + D-Galactose
KEGG reaction R06142

## Equation
Epimelibiose + H2O <=> D-Mannose + D-Galactose

## Compounds
* H2O (C00001, H2O)
* D-Galactose (C00124, C6H12O6)
* D-Mannose (C00159, C6H12O6)

## Enzymes
* alpha-galactosidase (EC 3.2.1.22)

## Comment
* Same as: R01329
